Reaction: H+ + NADPH + O2 + Oleate <-> H2O + NADP+ + 18-Hydroxyoleic acid (SABIO-RK)

Starmerella bombicola: long-chain fatty acid omega-monooxygenase (EC 1.14.14.80), cyp52M1 (B8QHP1). Source: Expression and characterization of CYP52 genes involved in the biosynthesis of sophorolipid and alkane metabolism from Starmerella bombicola (PMID 24242247).
  O2 + Oleate + H+ + NADPH => H2O + 18-Hydroxyoleic acid + NADP+